Organism: Aliivibrio salmonicida (strain LFI1238) (Vibrio salmonicida (strain LFI1238))

Member: Glycogen synthase, gene glgA (VSAL_II0239), UniProt B6EQL7, EC 2.4.1.21
  [(1->4)-alpha-D-glucosyl](n) + ADP-alpha-D-glucose = [(1->4)-alpha-D-glucosyl](n+1) + ADP + H(+) [RHEA:18189]
  Evidence for the pathway: by sequence model

Pathway: glycogen biosynthesis (glycan biosynthesis) in Aliivibrio salmonicida (strain LFI1238) (Vibrio salmonicida (strain LFI1238)).
